Pathway: thiamine diphosphate biosynthesis
Organism: Bacillus thuringiensis (strain Al Hakam)

Class: Cofactor biosynthesis

Member: Phosphomethylpyrimidine synthase, gene thiC (BALH_4725), UniProt A0RL17, EC 4.1.99.17
  5-amino-1-(5-phospho-beta-D-ribosyl)imidazole + S-adenosyl-L-methionine = 4-amino-2-methyl-5-(phosphooxymethyl)pyrimidine + CO + 5'-deoxyadenosine + formate + L-methionine + 3 H(+) [RHEA:24840]
  Cofactors: [4Fe-4S] cluster
  Evidence for the pathway: by sequence model
Member: Thiazole synthase, gene thiG (BALH_0669), UniProt A0RA08, EC 2.8.1.10
  [ThiS sulfur-carrier protein]-C-terminal-Gly-aminoethanethioate + 2-iminoacetate + 1-deoxy-D-xylulose 5-phosphate = [ThiS sulfur-carrier protein]-C-terminal Gly-Gly + 2-[(2R,5Z)-2-carboxy-4-methylthiazol-5(2H)-ylidene]ethyl phosphate + 2 H2O + H(+) [RHEA:26297]
  Location: Cytoplasm
  Evidence for the pathway: by sequence model
Member: Probable tRNA sulfurtransferase, gene thiI (BALH_4225), UniProt A0RJN9, EC 2.8.1.4
  [ThiI sulfur-carrier protein]-S-sulfanyl-L-cysteine + a uridine in tRNA + 2 reduced [2Fe-2S]-[ferredoxin] + ATP + H(+) = [ThiI sulfur-carrier protein]-L-cysteine + a 4-thiouridine in tRNA + 2 oxidized [2Fe-2S]-[ferredoxin] + AMP + diphosphate [RHEA:24176]
  [ThiS sulfur-carrier protein]-C-terminal Gly-Gly-AMP + S-sulfanyl-L-cysteinyl-[cysteine desulfurase] + AH2 = [ThiS sulfur-carrier protein]-C-terminal-Gly-aminoethanethioate + L-cysteinyl-[cysteine desulfurase] + A + AMP + 2 H(+) [RHEA:43340]
  Location: Cytoplasm
  Evidence for the pathway: by sequence model

Sub-pathway: 4-methyl-5-(2-phosphoethyl)-thiazole from 5-(2-hydroxyethyl)-4-methylthiazole
Step 1 of 1: Hydroxyethylthiazole kinase, gene thiM (BALH_0374), UniProt A0R980, EC 2.7.1.50
  5-(2-hydroxyethyl)-4-methylthiazole + ATP = 4-methyl-5-(2-phosphooxyethyl)-thiazole + ADP + H(+) [RHEA:24212]
  Cofactors: Mg(2+)
  Evidence for the pathway: by sequence model

Sub-pathway: thiamine phosphate from 4-amino-2-methyl-5-diphosphomethylpyrimidine and 4-methyl-5-(2-phosphoethyl)-thiazole
Step 1 of 1: Thiamine-phosphate synthase, gene thiE (BALH_0375), UniProt A0R981, EC 2.5.1.3
  2-[(2R,5Z)-2-carboxy-4-methylthiazol-5(2H)-ylidene]ethyl phosphate + 4-amino-2-methyl-5-(diphosphooxymethyl)pyrimidine + 2 H(+) = thiamine phosphate + CO2 + diphosphate [RHEA:47844]
  2-(2-carboxy-4-methylthiazol-5-yl)ethyl phosphate + 4-amino-2-methyl-5-(diphosphooxymethyl)pyrimidine + 2 H(+) = thiamine phosphate + CO2 + diphosphate [RHEA:47848]
  4-methyl-5-(2-phosphooxyethyl)-thiazole + 4-amino-2-methyl-5-(diphosphooxymethyl)pyrimidine + H(+) = thiamine phosphate + diphosphate [RHEA:22328]
  Cofactors: Mg(2+)
  Evidence for the pathway: by sequence model
